Pathway figure: Activation of PC-3 by PAC-1 and its derivatives via chelation of labile inhibitory zinc
Paper: Procaspase-3 Overexpression in Cancer: A Paradoxical Observation with Therapeutic Potential. Matthew W. Boudreau, et al. ACS Chem Biol. ;14(11):2335-2348. PMC6858495, Figure 7
Possible Homo sapiens genes, matched automatically to the figure's text: SM1, BRAF, SAMD9L

Caption: Activation of PC-3 by PAC-1 and its derivatives via chelation of labile inhibitory zinc. (A) PAC-1 binds zinc, alleviating inhibition of PC-3, allowing for autocatalytic formation of caspase-3. (B) Chemical structures of reported derivatives of PAC-1. Deviations from PAC-1 are highlighted in blue. (C) A variety of kinase inhibitors that target mutant proteins found in cancer are effective as single agents and in combination with MEK inhibitors. However, this initial efficacy is short-lived, and resistance invariably occurs through a variety of mechanisms surrounding MEK reactivation. (D) PAC-1 treatment synergizes with targeted kinase inhibitors and leads to robust activation of PC-3. These increased levels of caspase-3 activity lead to dramatic reduction of MEK levels via caspase-3 mediated cleavage. This protein degradation strategy sustains inhibition of MEK and the MAPK pathway and delays the onset of resistance. (E) Time course of phosphorylated MEK1/2 levels upon treatment of vemurafenib (BRAFv600E inhibitor, Vem), PAC-1, trametinib (MEK1/2 inhibitor, Tram), and combinations as indicated. Experiment was conducted with A375 cells (BRAFv600E cell line). PAC-1 combined with vemurafenib leads to persistent phosphorylated MEK1/2 suppression and increased apoptosis as measured by PARP-1 cleavage. Reprinted with permission from ref 207 (some blots have been removed for simplification). Copyright 2018 Elsevier. (F) Long-term incubation of A375 cells with PAC-1 (l μΜ), vemurafenib (10 μΜ), trametinib (3 nM), and combinations thereof. PAC-1 in combination with kinase inhibitors dramatically decreases the occurrence of resistant cell growth. Reprinted with permission from ref 207 (the orientation of the figure is rotated from the original). Copyright 2018 Elsevier.
